Organism: Escherichia coli (strain ATCC 8739 / DSM 1576 / NBRC 3972 / NCIMB 8545 / WDCM 00012 / Crooks)

Sub-pathway: CMP-3-deoxy-D-manno-octulosonate from 3-deoxy-D-manno-octulosonate and CTP
Step 1 of 1: 3-deoxy-manno-octulosonate cytidylyltransferase, gene kdsB (EcolC_2678), UniProt B1IW13, EC 2.7.7.38
  3-deoxy-alpha-D-manno-oct-2-ulosonate + CTP = CMP-3-deoxy-beta-D-manno-octulosonate + diphosphate [RHEA:23448]
  Location: Cytoplasm
  Function: Activates KDO (a required 8-carbon sugar) for incorporation into bacterial lipopolysaccharide in Gram-negative bacteria.
  Evidence for the pathway: by sequence model

Pathway: CMP-3-deoxy-D-manno-octulosonate biosynthesis (nucleotide-sugar biosynthesis) in Escherichia coli (strain ATCC 8739 / DSM 1576 / NBRC 3972 / NCIMB 8545 / WDCM 00012 / Crooks).
